mcm3 (ZFIN:ZDB-GENE-020419-4)
GO-CAM causal activity model. Organism: Danio rerio.

Annotated activities:
- mcm3 has chromatin binding [direct assay: PMID 18974873]
- mcm3 acts causally upstream of or within retina development in camera-type eye [mutant phenotype: PMID 15716491]